MNXR154724: Metabolism (Formation/Degradation) of ArgGluPro

Reaction: L-proline (MNXM114) + L-arginine (MNXM739527) + L-glutamate (MNXM741173) = Arginyl-Glutamyl-Proline (MNXM744626) + 2 H2O (WATER)
Mass and charge balanced.
Compounds:
- L-proline (MNXM114; chebi:60039), C5H9NO2, charge 0, SMILES O=C([O-])[C@@H]1CCC[NH2+]1
- L-arginine (MNXM739527; chebi:32682), C6H15N4O2, charge 1, SMILES NC(=[NH2+])NCCC[C@H]([NH3+])C(=O)[O-]
- L-glutamate (MNXM741173; chebi:29985), C5H8NO4, charge -1, SMILES [NH3+][C@@H](CCC(=O)[O-])C(=O)[O-]
- Arginyl-Glutamyl-Proline (MNXM744626; biggM:argglupro), C16H28N6O6, charge 0, SMILES NC(=[NH2+])NCCC[C@@H](N)C(=O)N[C@@H](CCC(=O)[O-])C(=O)N1CCC[C@@H]1C(=O)O
- H2O (WATER; mnx:WATER), H2O, charge 0, SMILES [H]O[H]

The same reaction in each source database:
- BiGG ARGGLUPROr (Metabolism (Formation/Degradation) of ArgGluPro): L-Arginine + L-Glutamate + L-Proline = 2 H2O H2O + Arginyl-Glutamyl-Proline
- VMH ARGGLUPROr: 2 Water + Arginyl-Glutamyl-Proline => L-glutamate + L-arginine + L-proline
